# Agps, alkylglycerone phosphate synthase (Rattus norvegicus)

Lipid-related gene in the LIPID MAPS Proteome Database (LMP012811). Gene ID 84114. UniProt Q9EQR2.

Synonyms: Ads; Adps; Adap-s;
Map Location: 3q23
EC Number: 2.5.1.26
Catalytic Activity: 1-acyl-glycerone 3-phosphate + a long-chain alcohol = an alkyl-glycerone 3-phosphate + a long-chain acid anion.
Cofactor: Name=FAD; Xref=ChEBI:CHEBI:57692; Evidence= ;
Function: Catalyzes the exchange of an acyl for a long-chain alkyl group and the formation of the ether bond in the biosynthesis of ether phospholipids
Pathway: Glycerolipid metabolism; ether lipid biosynthesis.
Similarity: Belongs to the FAD-binding oxidoreductase/transferase type 4 family
Similarity: Contains 1 FAD-binding PCMH-type domain
Subcellular Location: Peroxisome .
Subunit: Homodimer
KEGG pathways: Ether lipid metabolism; Metabolic pathways; Peroxisome
Reactome pathways: Metabolism; Metabolism of lipids and lipoproteins; Peroxisomal lipid metabolism; Plasmalogen biosynthesis
GO function: FAD binding (ISS); UDP-N-acetylmuramate dehydrogenase activity (IEA); alkylglycerone-phosphate synthase activity (IDA)
GO process: ether lipid biosynthetic process (ISS)
GO component: mitochondrion (IDA); peroxisome (IDA)
Domains: Alkyldihydroxyacetonephosphate synthase; CO dehydrogenase flavoprotein-like, FAD-binding, subdomain 2; FAD linked oxidase, N-terminal; FAD-binding, type 2; FAD-binding, type 2, subdomain 1; FAD-linked oxidase, C-terminal; FAD-linked oxidase-like, C-terminal